MNXR151963: sterol 22-desaturase

Reaction: brassicasterol (MNXM1370963) + an oxidized flavin (MNXM729100) + 2 H2O (WATER) = 24-epicampesterol (MNXM35629) + a reduced flavin (MNXM728238) + O2 (MNXM735438)
Not balanced or not checked.
EC numbers: 1.14.19.41 (sterol 22-desaturase)

The same reaction in each source database:
- MetaCyc RXN-8352: 24-epi-campesterol + a reduced [NADPH-hemoprotein reductase] + dioxygen => brassicasterol + an oxidized [NADPH-hemoprotein reductase] + 2 H2O
